Pathway figure: mTOR is activated by growth factors via PI3K-Akt and RAS/MAPK pathways
Paper: Signaling Pathways Involved in Nutrient Sensing Control in Cancer Stem Cells: An Overview. Martha Robles-Flores, et al. Front Endocrinol (Lausanne). 2021;12:627745. PMC8020906, F2
Automatic matches of the figure's words to Homo sapiens gene names (unchecked): PTEN, PDK1, RHEB

Caption: mTOR is activated by growth factors via PI3K-Akt and RAS/MAPK pathways. The phosphorylation of phosphatidylinositol 4,5 biphosphate (PIP2) is catalyzed by PI3K producing PIP3. Once PIP3 is formed, it induces the recruitment of proteins with PH domain such as PDK1, Akt, and mTORC2 complex, facilitating Akt-Thr308 and Akt-Ser473 phosphorylation by PDK1 and mTORC2, respectively. Activated Akt inhibits the TSC complex and promotes mTORC1 activation by Rheb-binding. The Ras/AMPK pathway can regulate both mTOR complexes via the Ras-Raf-MEK-ERK signaling cascade. Activated ERK inhibits the TSC complex by direct phosphorylation, and Ras-GTP can bind to mTORC2, increasing its kinase activity. mTORC1 activation in response to amino acids can be dependent or independent on Rag GTPases. Also, mTORC1 can control its own activation and mTORC2 activity. mTORC2 is negatively regulated by mTORC1-S6K1 that phosphorylates mSN1 and Rictor. The arrows indicate: →, activation signals; ┴, inhibition signals; → pathway activators.
